Substance interaction with the lung resident cell membrane components leads to Transcription of genes encoding acute phase proteins, Increased
Key event relationship 2958, AOP-Wiki
Upstream event: Substance interaction with the lung resident cell membrane components
Downstream event: Transcription of genes encoding acute phase proteins, Increased

Taxa (evidence): mouse (high), human (high)
Life stages: All life stages (high)
Sex: Male (high), Female (high)

Part of:
- Substance interaction with lung resident cell membrane components leading to atherosclerosis via acute phase response (AOP 237)

Description:
This KER presents the association between the interaction of stressors with the lung resident cell membrane components (KE1495) and transcription of genes encoding acute phase proteins (KE1438) in different tissues, mainly lungs and liver. The evidence of the KER presented is based on animal studies (mice).

Evidence collection:
Targeted literature search focusing on humans and mice.

Biological plausibility:
The biological plausibility is high. After cells sense pathogens, tissue damage or dysmetabolism, production of acute phase proteins (KE 1438) is triggered by cellular pattern-recognition molecules, through a cytokine cascade (Mantovani & Garlanda, 2023). Specifically, IL-6, TNF and IL-1b are known transcriptional inducers of acute phase response gene transcription (Gabay & Kushner, 1999). In the lungs, the cytokine cascade is produced by epithelial cells and resident macrophages (KE1495) (Moldoveanu et al., 2009).
Thus, pulmonary exposure to diesel engine exhaust in female mice led to increased levels of several cytokines including CCL2, CXCL1, IL-1B and IL-6 24 h post-exposure (Bendtsen et al., 2020; McCarrick et al., 2025). This was accompanied by increased transcription of acute phase response genes in lung tissue (Gliga et al., 2026). Among others, TNF, IL-6 and IL-1B were identified as upstream regulators of pulmonary transcription (Gliga et al., 2026).

Empirical evidence:
Any substance that is inhaled will interact with a component of the respiratory system, including cells. Any study that shows that inhalation exposure leads to transcription of genes encoding acute phase protein is considered evidence for this KER, even if the specific interaction between the substance and the respiratory system has not been investigated.
The table below presents evidence for this KER. Exposure through the respiratory system (inhalation or intratracheal instillation) of stressors was considered as interaction with lung resident cell membrane components (KE1495), while the transcription of genes encoding acute phase proteins was measured in tissues (KE1438).
Species | Stressor | Substance interaction with lung residents cell membrane components | Transcription of genes encoding acute phase proteins | Reference
Mouse | Ultrafine carbon particles | Yes, inhalation of 380 ug/m3 for 4 or 24 h. | Yes, increased Saa3 gene expression at 24 h. | (Andre et al., 2006)
Mouse | Diesel exhaust particles | Yes, inhalation of 20 mg/m3. | Yes, Increased expression of Saa3 in lung tissue. No expression of Sap, Saa1 or Saa3 genes on liver tissue. | (Saber et al., 2009, 2013)
Mouse | Carbon black | Yes, inhalation of 20 mg/m3. | Yes, increased expression of Saa3 in lung tissue. No expression of Sap, Saa1 or Saa3 genes on liver tissue. | (Saber et al., 2009, 2013)
Mouse | Titanium dioxide nanoparticles | Yes, inhalation of 42.4 mg/m3. | Yes, increased expression of Saa1 and Saa3 in lung tissue | (Halappanavar et al., 2011)
Mouse | Carbon black nanoparticles | Yes, intratracheal instillation of 162 µg. | Yes, significant Saa1, Saa2 and Saa3 gene expression increase in lung tissue, at days 1, 3 and 28 after exposure. Saa3 gene expression increase in liver tissue at day 1 after exposure. | (Bourdon et al., 2012)
Mouse | Titanium dioxide nanoparticles | Yes, intratracheal instillation of 18, 54 and 162 µg. | Yes, genes biological processes related to acute phase response genes were enriched at day 1 post-exposure. There was also an increase in gene expression of Saa1, Saa2 and Saa3 in lung tissue after 1 day. | (Husain et al., 2013)
Mouse | Titanium dioxide nanoparticles | Yes, intratracheal instillation of 18, 54 and 162 µg. | Yes, increased mRNA expression of Saa3 in lung tissue at days 1, 3 and 28 after exposure with 162 µg, and at day 3 with 54 µg. | (Saber et al., 2013)
Mouse | Carbon black nanoparticles | Yes, intratracheal instillation of 18, 54 and 162 µg. | Yes, increased mRNA expression of Saa3 in lung issue at days 1, 3 and 28 after exposure with 54 µg and 162 µg, and at days 1 and 3 with 18 µg. | (Saber et al., 2013)
Mouse | Multiwalled carbon nanotubes | Yes, intratracheal instillation of 18, 54 and 162 µg. | Yes, increased mRNA expression of Saa3 in lung issue at days 1, 3 and 28 with all doses. | (Saber et al., 2013)
Mouse | Singlewalled carbon nanotubes | Yes, intratracheal instillation of 18, 54 and 162 µg. | Yes, increased mRNA expression of Saa3 in lung issue at days 1, 3 and 28 after exposure with 54 µg and 162 µg, and at days 1 and 3 with 18 µg. | (Saber et al., 2013)
Mouse | Titanium dioxide | Yes, intratracheal instillation of 18, 54 and 162 µg. | Yes, gene pathways related to acute phase response were significantly altered 1 day after exposure. | (Halappanavar et al., 2015)
Mouse | Diesel exhaust particles | Yes, intratracheal instillation of 18, 54 and 162 µg. | Yes, increased Saa3 gene expression after 1, 3 and 28 days with 162 µg, at day 28 with 54 µg, and at day 3 with 18 µg. | (Kyjovska et al., 2015)
Mouse | Multiwalled carbon nanotubes (referred as CNTsmall) | Yes, intratracheal instillation of 18, 54 and 162 µg. | Yes, increased differential expression of acute phase response genes in lung and liver tissue. | (Poulsen, Saber, Mortensen, et al., 2015; Poulsen, Saber, Williams, et al., 2015)
Mouse | Multiwalled carbon nanotubes (referred as CNTlarge) | Yes, 18, 54 and 162 µg. intratracheal instillation of | Yes, increased differential expression of acute phase response genes in lung and liver tissue. | (Poulsen, Saber, Mortensen, et al., 2015; Poulsen, Saber, Williams, et al., 2015)
Mouse | Sanding dust from epoxy composite containing carbon nanotubes | Yes, intratracheal instillation of 486 µg. | Yes, significant increase in Saa1 mRNA expression in liver tissue. | (Saber et al., 2016)
Mouse | Sanding dust from epoxy composite without carbon nanotubes | Yes, intratracheal instillation of 486 µg. | Yes, significant increase in Saa1 mRNA expression in liver tissue. | (Saber et al., 2016)
Mouse | Carbon nanotubes | Yes, intratracheal instillation of 162 µg. | Yes, significant increase in Saa1 mRNA expression in liver tissue. | (Saber et al., 2016)
Mouse | Graphene oxide | Yes, intratracheal instillation of 18, 54 and 162 µg. | Yes, increased mRNA expression of Saa3 in lung tissue, at all dose 1 and 3 days after exposure. Increased gene expression of Saa1 in liver tissue 1 day after exposure to 18 µg, and 3 days after exposure to 162 µg. | (Bengtson et al., 2017)
Mouse | Reduced graphene oxide | Yes, intratracheal instillation of 18, 54 and 162 µg. | Yes, increased mRNA expression of Saa3 in lung tissue, 3 days after exposure to 162 µg. No changes in gene expression of Saa1 in liver tissue. | (Bengtson et al., 2017)
Mouse | Carbon black | Yes, intratracheal instillation of 162 µg. | Yes, increased mRNA expression of Saa3 in lung tissue 1, 3, 28 and 90 days after exposure. Increased gene expression of Saa1 in liver tissue 1 day after exposure. | (Bengtson et al., 2017)
Mouse | Multiwalled carbon nanotubes | Yes, intratracheal instillation of 6, 18 and 54 µg. | Yes, increased Saa1 mRNA expression in liver tissue, 1 day after exposure to 18 and 54 µg. Increase in Saa1 mRNA levels in liver tissue 28 days after exposure to 54 µg. Increased Saa3 mRNA expression in lung tissue 1 day after exposure to 6, 18 and 54 µg. Increase in Saa3 mRNA levels in lung tissue 28 days after exposure to 18 and 54 µg. | (Poulsen et al., 2017)
Mouse | Unmodified rutile (TiO2) | Yes, intratracheal instillation of 18, 54 and 162 µg. | Yes, increased expression of Saa3 mRNA in lung tissue 1, 3 and 28 days after exposure to 162 µg. Increased expression of Saa1 in liver tissue 1 day after exposure to 162 µg and 3 days after exposure to 54 and 162 µg. | (Wallin et al., 2017)
Mouse | Surface modified rutile (TiO2) | Yes, intratracheal instillation of 18, 54 and 162 µg. | Yes, increased expression of Saa3 mRNA in lung tissue 1, and 28 days after exposure to 54 µg, and 1, 3 and 28 days after exposure to 162 µg. Increased expression of Saa1 in liver tissue 1 day after exposure to 162 µg. | (Wallin et al., 2017)
Mouse | Particulate matter from non-commercial airfield | Yes, intratracheal instillation of 6, 18 and 54 µg. | Yes, increased expression of Saa3 mRNA in lung tissue and Saa1 mRNA in liver tissue after 1 day of exposure to 54 µg. No effect after 28 and 90 days. | (Bendtsen et al., 2019)
Mouse | Particulate matter from commercial airport | Yes, intratracheal instillation of 6, 18 and 54 µg. | Yes, increased expression of Saa3 mRNA in lung tissue after 1 day of exposure to 18 and 54 µg. No effect after 28 and 90 days. | (Bendtsen et al., 2019)
Mouse | Diesel exhaust particles | Yes, intratracheal instillation of 18, 54 and 54 µg. | Yes, increased expression of Saa3 mRNA in lung tissue after 1 day of exposure to 54 and 162 µg, and increased expression of Saa1 mRNA in liver tissue 1 day after exposure to 162 µg. No effect after 28 days. | (Bendtsen et al., 2019)
Mouse | Carbon black | Yes, intratracheal instillation of 54 µg. | Yes, increased expression of Saa3 mRNA in lung tissue at day 1 and day 90. | (Bendtsen et al., 2019)
Mouse | Uncoated zinc oxide nanoparticles | Yes, intratracheal instillation of 0.2, 0.7 and 2 µg. | Yes, increase on Saa3 mRNA in lung tissue 1 day after exposure to 2 µg. No effect 3 and 28 days after exposure. | (Hadrup et al., 2019)
Mouse | Coated zinc oxide nanoparticles | Yes, intratracheal instillation of 0.2, 0.7 and 2 µg. | Yes, increase on Saa3 mRNA in lung tissue 1 day after exposure to 0.7 and 2 µg. No effect 3 and 28 days after exposure. | (Hadrup et al., 2019)
Mouse | Surface modified halloysites | Yes, intratracheal instillation of 6, 18 and 54 µg. | Yes, increase Saa3 mRNA expression in lung tissue 1 and 3 days after exposure to 54 µg. No effect on Saa1 mRNA expression on liver tissue. | (Barfod et al., 2020)
Mouse | Carbon black | Yes, intratracheal instillation of 162 µg. | Yes, increase Saa3 mRNA expression in lung tissue 1, 3 and 28 days after exposure. No effect on Saa1 mRNA expression on liver tissue. | (Barfod et al., 2020)
Additional evidence can be found in the following links: Additional evidence KER2958_1, Additional evidence KER2958_2 and Additional evidence KER2958_3.

Uncertainties and inconsistencies:
Although it is suggested that acute phase proteins are mainly produced in the liver (Gabay & Kushner, 1999), it has been shown that in mice, the liver has little upregulation of Saa genes after exposure to ultrafine carbon particles or diesel exhaust particle, while it is in the lung where there is a marked expression of Saa3 mRNA (Saber et al., 2009, 2013).
Although it is suggested that acute phase proteins are mainly produced in the liver (Gabay & Kushner, 1999), it has been shown that in mice, the liver has little upregulation of Saa genes after exposure to ultrafine carbon particles or diesel exhaust particle, while in the lung where there is a marked expression of Saa3 mRNA (Saber et al., 2009; Saber et al., 2013).
In the case of nanomaterials, it has been shown that physicochemical characteristics as size, surface area, surface functionalization, shape, composition, among others, affect the magnitude and duration of the expression of acute phase proteins in mice (Barfod et al., 2020; Bengtson et al., 2017; Danielsen et al., 2020; Gutierrez et al., 2023; Hadrup et al., 2019; Poulsen et al., 2017; Wallin et al., 2017).
In humans, measuring gene expression of acute phase proteins is not very common as a tissue sample is needed, while measuring acute phase protein in blood in more common. However, Saa mRNA has been shown expressed in different tissues including lung, liver and arteries (Meek, Urieli-Shoval, & Benditt, 1994; Urieli-Shoval, Cohen, Eisenberg, & Matzner, 1998).
The table below presents inconsistencies for this KER, where substance interaction with lung resident cell membrane components has occurred, while transcription of genes encoding acute phase proteins was not observed. Exposure through the respiratory system (intratracheal instillation) of stressors was considered as interaction with lung resident cell membrane components, while the transcription of genes encoding acute phase proteins was measured in tissues.
Species | Stressor | Substance interaction with lung residents cell membrane components | Transcription of genes encoding acute phase proteins | Reference
Mouse | Unmodified halloysites | Yes, intratracheal instillation of 6, 18 and 54 µg. | No effect on Saa3 mRNA expression in lung tissue nor Saa1 mRNA expression in liver tissue. | (Barfod et al., 2020)
Mouse | Aluminum oxide | Yes, intratracheal instillation of 18 and 54 µg. | No change in Saa3 mRNA expression in lung tissue. | (Gutierrez et al., 2023)
Mouse | Cube titanium dioxide | Yes, intratracheal instillation of 18, 54 and 162 µg. | No change in Saa3 mRNA expression in lung tissue. No change in Saa1 mRNA expression in liver tissue. | (Danielsen et al., 2020)

Response-response relationship:
Dose response relationship between lung exposure and gene expression of acute phase response genes including Saa3 in lung tissue is consistently observed in the studies listed above. For example, following pulmonary exposure to three different particle types (carbon black particles, titanium dioxide particles and carbon nanotubes), dose-dependent transcription of acute phase response genes was observed in lung tissue at day 1, 3 and 28 days post-exposure in female mice (Saber et al., 2014). The dose dependency was observed in two ways; in terms of the number of differentially expressed acute phase response genes and in terms of the fold increase of the most differentially expressed acute phase response gene, Saa3.
In another study, it was demonstrated that the total surface area of the pulmonary deposited insoluble particles correlated with the expression of Saa3 mRNA levels in lung tissue in female C57BL/6J mice (KE1438) The responses showed a linear regression, 1 day after intratracheal instillation (Gutierrez et al., 2023) (Figure 1). The Pearson’s correlation coefficient was 0.70 (p <0.001) between log-transformed dosed surface area and log-transformed Saa3 mRNA levels in mice lung tissue. The linear regression formula obtained was Log Saa3 mRNA = 1.080*Log Dosed surface area + 0.9415 (p<0.001)(Gutierrez et al., 2023).
Figure 1. Correlations between dosed surface area and Saa3 mRNA levels in lung tissue, 1 day after exposure to nanomaterials. Reproduced from Gutierrez et al. (2023).

Time scale:
Following pulmonary exposure to three different particle types, dose-dependent transcription of acute phase response genes was observed in lung tissue at day 1, 3 and 28 days post-exposure in female mice (Saber et al., 2014). The dose dependency was observed in two ways; in terms of the number of differentially expressed acute phase response genes and in terms of the fold increase of the most differentially expressed acute phase response gene, Saa3. Thus, pulmonary exposure to particles induced Saa3 mRNA transcription up to 28 days post-exposure. In contrast, the hepatic acute phase response following inhalation or pulmonary instillation of nanoparticles is much smaller than the observed pulmonary acute phase response, or may even be entirely absent. When observed, the hepatic acute phase response was only observed 1 day post-exposure and not at later time points (Poulsen et al., 2017; Saber et al., 2014).

Taxonomic applicability:
The expression of Saa mRNA in lung and liver tissue has been shown in mice after pulmonary exposure to a variety of nanomaterials (see Empirical evidence), and in humans in different tissues such as lung, liver and arteries (Meek et al., 1994; Urieli-Shoval et al., 1998).
In humans, increased serum amyloid A (SAA) levels are observed during acute inflammatory conditions such as infection, as well as chronic inflammatory conditions including autoimmune disorders, obesity, type 2 diabetes, and cardiovascular disease (CVD) (den Hartigh, May, Zhang, Chait, & Blaser, 2023). Thus, acute phase response is observed in both sexes and in all age groups.

References:
Andre, E., Stoeger, T., Takenaka, S., Bahnweg, M., Ritter, B., Karg, E., . . . Wjst, M. (2006). Inhalation of ultrafine carbon particles triggers biphasic pro-inflammatory response in the mouse lung. Eur Respir J, 28(2), 275-285. doi:10.1183/09031936.06.00071205
Barfod, K. K., Bendtsen, K. M., Berthing, T., Koivisto, A. J., Poulsen, S. S., Segal, E., . . . Vogel, U. (2020). Increased surface area of halloysite nanotubes due to surface modification predicts lung inflammation and acute phase response after pulmonary exposure in mice. Environ Toxicol Pharmacol, 73, 103266. doi:10.1016/j.etap.2019.103266
Bendtsen, K. M., Brostrom, A., Koivisto, A. J., Koponen, I., Berthing, T., Bertram, N., . . . Vogel, U. (2019). Airport emission particles: exposure characterization and toxicity following intratracheal instillation in mice. Part Fibre Toxicol, 16(1), 23. doi:10.1186/s12989-019-0305-5
Bendtsen, K. M., Gren, L., Malmborg, V. B., Shukla, P. C., Tunér, M., Essig, Y. J., . . . Vogel, U. B. (2020). Particle characterization and toxicity in C57BL/6 mice following instillation of five different diesel exhaust particles designed to differ in physicochemical properties. Part Fibre Toxicol, 17(1), 38. doi:10.1186/s12989-020-00369-9
Bengtson, S., Knudsen, K. B., Kyjovska, Z. O., Berthing, T., Skaug, V., Levin, M., . . . Vogel, U. (2017). Differences in inflammation and acute phase response but similar genotoxicity in mice following pulmonary exposure to graphene oxide and reduced graphene oxide. PLoS One, 12(6), e0178355. doi:10.1371/journal.pone.0178355
Bourdon, J. A., Halappanavar, S., Saber, A. T., Jacobsen, N. R., Williams, A., Wallin, H., . . . Yauk, C. L. (2012). Hepatic and pulmonary toxicogenomic profiles in mice intratracheally instilled with carbon black nanoparticles reveal pulmonary inflammation, acute phase response, and alterations in lipid homeostasis. Toxicol Sci, 127(2), 474-484. doi:10.1093/toxsci/kfs119
Christophersen, D. V., Moller, P., Thomsen, M. B., Lykkesfeldt, J., Loft, S., Wallin, H., . . . Jacobsen, N. R. (2021). Accelerated atherosclerosis caused by serum amyloid A response in lungs of ApoE(-/-) mice. FASEB J, 35(3), e21307. doi:10.1096/fj.202002017R
Danielsen, P. H., Bendtsen, K. M., Knudsen, K. B., Poulsen, S. S., Stoeger, T., & Vogel, U. (2021). Nanomaterial- and shape-dependency of TLR2 and TLR4 mediated signaling following pulmonary exposure to carbonaceous nanomaterials in mice. Part Fibre Toxicol, 18(1), 40. doi:10.1186/s12989-021-00432-z
Danielsen, P. H., Knudsen, K. B., Strancar, J., Umek, P., Koklic, T., Garvas, M., . . . Vogel, U. (2020). Effects of physicochemical properties of TiO(2) nanomaterials for pulmonary inflammation, acute phase response and alveolar proteinosis in intratracheally exposed mice. Toxicol Appl Pharmacol, 386, 114830. doi:10.1016/j.taap.2019.114830
den Hartigh, L. J., May, K. S., Zhang, X. S., Chait, A., & Blaser, M. J. (2023). Serum amyloid A and metabolic disease: evidence for a critical role in chronic inflammatory conditions. Front Cardiovasc Med, 10, 1197432. doi:10.3389/fcvm.2023.1197432
Di Ianni, E., Moller, P., Mortensen, A., Szarek, J., Clausen, P. A., Saber, A. T., . . . Jacobsen, N. R. (2020). Organomodified nanoclays induce less inflammation, acute phase response, and genotoxicity than pristine nanoclays in mice lungs. Nanotoxicology, 14(7), 869-892. doi:10.1080/17435390.2020.1771786
Erdely, A., Liston, A., Salmen-Muniz, R., Hulderman, T., Young, S. H., Zeidler-Erdely, P. C., . . . Simeonova, P. P. (2011). Identification of systemic markers from a pulmonary carbon nanotube exposure. J Occup Environ Med, 53(6 Suppl), S80-86. doi:10.1097/JOM.0b013e31821ad724
Gabay, C., & Kushner, I. (1999). Acute-phase proteins and other systemic responses to inflammation. N Engl J Med, 340(6), 448-454. doi:10.1056/NEJM199902113400607
Gliga, A. R., McCarrick, S., Malmborg, V., Kohonen, P., Snigireva, A., Mills, B., . . . Vogel, U. (2026). Similar global transcription patterns in mouse lung tissue following pulmonary exposure to renewable and conventional diesel engine exhaust particles. Environ Toxicol Pharmacol, 122, 104918. doi:10.1016/j.etap.2025.104918
Gutierrez, C. T., Loizides, C., Hafez, I., Brostrom, A., Wolff, H., Szarek, J., . . . Vogel, U. (2023). Acute phase response following pulmonary exposure to soluble and insoluble metal oxide nanomaterials in mice. Part Fibre Toxicol, 20(1), 4. doi:10.1186/s12989-023-00514-0
Hadrup, N., Rahmani, F., Jacobsen, N. R., Saber, A. T., Jackson, P., Bengtson, S., . . . Vogel, U. (2019). Acute phase response and inflammation following pulmonary exposure to low doses of zinc oxide nanoparticles in mice. Nanotoxicology, 13(9), 1275-1292. doi:10.1080/17435390.2019.1654004
Halappanavar, S., Jackson, P., Williams, A., Jensen, K. A., Hougaard, K. S., Vogel, U., . . . Wallin, H. (2011). Pulmonary response to surface-coated nanotitanium dioxide particles includes induction of acute phase response genes, inflammatory cascades, and changes in microRNAs: a toxicogenomic study. Environ Mol Mutagen, 52(6), 425-439. doi:10.1002/em.20639
Halappanavar, S., Saber, A. T., Decan, N., Jensen, K. A., Wu, D., Jacobsen, N. R., . . . Vogel, U. (2015). Transcriptional profiling identifies physicochemical properties of nanomaterials that are determinants of the in vivo pulmonary response. Environ Mol Mutagen, 56(2), 245-264. doi:10.1002/em.21936
Husain, M., Saber, A. T., Guo, C., Jacobsen, N. R., Jensen, K. A., Yauk, C. L., . . . Halappanavar, S. (2013). Pulmonary instillation of low doses of titanium dioxide nanoparticles in mice leads to particle retention and gene expression changes in the absence of inflammation. Toxicol Appl Pharmacol, 269(3), 250-262. doi:10.1016/j.taap.2013.03.018
Kyjovska, Z. O., Jacobsen, N. R., Saber, A. T., Bengtson, S., Jackson, P., Wallin, H., & Vogel, U. (2015). DNA strand breaks, acute phase response and inflammation following pulmonary exposure by instillation to the diesel exhaust particle NIST1650b in mice. Mutagenesis, 30(4), 499-507. doi:10.1093/mutage/gev009
Mantovani, A., & Garlanda, C. (2023). Humoral Innate Immunity and Acute-Phase Proteins. N Engl J Med, 388(5), 439-452. doi:10.1056/NEJMra2206346
McCarrick, S., Malmborg, V., Gren, L., Danielsen, P. H., Tuner, M., Palmberg, L., . . . Gliga, A. R. (2025). Pulmonary exposure to renewable diesel exhaust particles alters protein expression and toxicity profiles in bronchoalveolar lavage fluid and plasma of mice. Arch Toxicol, 99(2), 797-814. doi:10.1007/s00204-024-03915-y
Meek, R. L., Urieli-Shoval, S., & Benditt, E. P. (1994). Expression of apolipoprotein serum amyloid A mRNA in human atherosclerotic lesions and cultured vascular cells: implications for serum amyloid A function. Proc Natl Acad Sci U S A, 91(8), 3186-3190. doi:10.1073/pnas.91.8.3186
Moldoveanu, B., Otmishi, P., Jani, P., Walker, J., Sarmiento, X., Guardiola, J., . . . Yu, J. (2009). Inflammatory mechanisms in the lung. J Inflamm Res, 2, 1-11. Retrieved from https://www.ncbi.nlm.nih.gov/pubmed/22096348
https://www.ncbi.nlm.nih.gov/pmc/articles/PMC3218724/pdf/jir-2-001.pdf
Poulsen, S. S., Knudsen, K. B., Jackson, P., Weydahl, I. E., Saber, A. T., Wallin, H., & Vogel, U. (2017). Multi-walled carbon nanotube-physicochemical properties predict the systemic acute phase response following pulmonary exposure in mice. PLoS One, 12(4), e0174167. doi:10.1371/journal.pone.0174167
Poulsen, S. S., Saber, A. T., Mortensen, A., Szarek, J., Wu, D., Williams, A., . . . Vogel, U. (2015). Changes in cholesterol homeostasis and acute phase response link pulmonary exposure to multi-walled carbon nanotubes to risk of cardiovascular disease. Toxicol Appl Pharmacol, 283(3), 210-222. doi:10.1016/j.taap.2015.01.011
Poulsen, S. S., Saber, A. T., Williams, A., Andersen, O., Kobler, C., Atluri, R., . . . Vogel, U. (2015). MWCNTs of different physicochemical properties cause similar inflammatory responses, but differences in transcriptional and histological markers of fibrosis in mouse lungs. Toxicol Appl Pharmacol, 284(1), 16-32. doi:10.1016/j.taap.2014.12.011
Saber, A. T., Halappanavar, S., Folkmann, J. K., Bornholdt, J., Boisen, A. M., Moller, P., . . . Wallin, H. (2009). Lack of acute phase response in the livers of mice exposed to diesel exhaust particles or carbon black by inhalation. Part Fibre Toxicol, 6, 12. doi:10.1186/1743-8977-6-12
Saber, A. T., Jacobsen, N. R., Jackson, P., Poulsen, S. S., Kyjovska, Z. O., Halappanavar, S., . . . Vogel, U. (2014). Particle-induced pulmonary acute phase response may be the causal link between particle inhalation and cardiovascular disease. Wiley Interdiscip Rev Nanomed Nanobiotechnol, 6(6), 517-531. doi:10.1002/wnan.1279
Saber, A. T., Lamson, J. S., Jacobsen, N. R., Ravn-Haren, G., Hougaard, K. S., Nyendi, A. N., . . . Vogel, U. (2013). Particle-induced pulmonary acute phase response correlates with neutrophil influx linking inhaled particles and cardiovascular risk. PLoS One, 8(7), e69020. doi:10.1371/journal.pone.0069020
Saber, A. T., Mortensen, A., Szarek, J., Koponen, I. K., Levin, M., Jacobsen, N. R., . . . Wallin, H. (2016). Epoxy composite dusts with and without carbon nanotubes cause similar pulmonary responses, but differences in liver histology in mice following pulmonary deposition. Part Fibre Toxicol, 13(1), 37. doi:10.1186/s12989-016-0148-2
Urieli-Shoval, S., Cohen, P., Eisenberg, S., & Matzner, Y. (1998). Widespread expression of serum amyloid A in histologically normal human tissues. Predominant localization to the epithelium. J Histochem Cytochem, 46(12), 1377-1384. doi:10.1177/002215549804601206
Wallin, H., Kyjovska, Z. O., Poulsen, S. S., Jacobsen, N. R., Saber, A. T., Bengtson, S., . . . Vogel, U. (2017). Surface modification does not influence the genotoxic and inflammatory effects of TiO2 nanoparticles after pulmonary exposure by instillation in mice. Mutagenesis, 32(1), 47-57. doi:10.1093/mutage/gew046